MNXR150881: FAD:protein riboflavin-5'-phosphate transferase

Reaction: FAD (MNXM1364149) + [Protein]-L-threonine (MNXM729163) = 2 H(+) (MNXM1) + AMP (MNXM728294) + [Protein]-FMN-L-Threonine (MNXM729073)
Mass and charge balanced.
Compounds:
- FAD (MNXM1364149; chebi:57692), C27H33N9O15P2, charge 0, SMILES CC1=CC2=C(C=C1C)N(C[C@H](O)[C@H](O)[C@H](O)COP(=O)(O)OP(=O)(O)OC[C@H]1O[C@@H](N3C=NC4=C3N=CN=C4N)[C@H](O)[C@@H]1O)C1=NC(=O)NC(=O)C1=N2
- [Protein]-L-threonine (MNXM729163; keggC:C19803), C5H8N2O3*2, charge 0, SMILES [*]NC(=O)[C@@H](NC([*])=O)[C@@H](C)O
- H(+) (MNXM1; mnx:PROTON), H, charge 1, SMILES [H+]
- AMP (MNXM728294; chebi:456215), C10H12N5O7P, charge -2, SMILES NC1=NC=NC2=C1N=CN2[C@@H]1O[C@H](COP(=O)([O-])[O-])[C@@H](O)[C@H]1O
- [Protein]-FMN-L-Threonine (MNXM729073; keggC:C20730), C22H27N6O11P*2, charge 0, SMILES [*]NC(=O)[C@@H](NC([*])=O)[C@@H](C)OP(=O)(O)OC[C@@H](O)[C@@H](O)[C@@H](O)CN1C2=NC(=O)NC(=O)C2=NC2=C1C=C(C)C(C)=C2
EC numbers: 2.7.1.180 (FAD:protein FMN transferase)

The same reaction in each source database:
- KEGG R10613 (FAD:protein riboflavin-5'-phosphate transferase): FAD + [Protein]-L-threonine <=> [Protein]-FMN-L-Threonine + AMP
